Utilizing cooled liquid chromatography and chemical derivatization to separate and quantify C3-epimers of 25-hydroxy vitamin D and low abundant 1A,25(OH)2D3: application in a pediatric population
Utilizing cooled liquid chromatography and chemical derivatization to separate and quantify C3-epimers of 25-hydroxy vitamin D and low abundant 1α,25(OH)2D3: application in a pediatric population. Brian C. DeFelice, et al. J Steroid Biochem Mol Biol. ;197:105519-105519. PMC7363309, Figure 1)

25OHD3 is the predominate circulating form of vitamin D3. Exact mechanism of epimerization has yet to be discovered, but 3-epi-25OHD3 has been observed in people of all ages. 1α,25(OH)2D3 is highly regulated and is commonly observed in the low picomolar range in blood plasma.

Candidate Homo sapiens genes, from OCR of the figure and alias matching: CYP27A1, CYP27B1, CYP24A1
